Electron transport chain

Organism: Neospora caninum Liverpool
Source: Library of Apicomplexan Metabolic Pathways (LAMP)

Enzymes:
- Glycerol-3-phosphate dehydrogenase; EC Number: 1.1.1.8; Gene id: NCLIV_001180
- Glycerol-3-phosphate dehydrogenase; EC Number: 1.1.1.8; Gene id: NCLIV_043550
- Glycerol-3-phosphate dehydrogenase; EC Number: 1.1.5.3; Gene id: NCLIV_024220
- Malalte:quinone oxidoreductase
- (Entry changed to 1.1.5.4)
- other listed genes: NCLIV_040970
- Ubiquinol cytochrome c oxidoreductase bc1 complex; EC Number: 1.10.2.2; Gene id: NCLIV_010020; Mitochondrial Complex: Cytochrome bc1 complex (Complex III)
- Ubiquinol cytochrome c oxidoreductase bc1 complex; EC Number: 1.10.2.2; Gene id: NCLIV_010110; Mitochondrial Complex: Cytochrome bc1 complex (Complex III)
- Ubiquinol cytochrome c oxidoreductase bc1 complex; EC Number: 1.10.2.2; Gene id: NCLIV_041210; Mitochondrial Complex: Cytochrome bc1 complex (Complex III)
- Flavoprotein subunit of succinate dehydrogenase; EC Number: 1.3.5.1; Gene id: NCLIV_052500
- Succinate dehydrogenase (ubiquinone) complex (Complex II)
- Flavoprotein subunit of succinate dehydrogenase; EC Number: 1.3.5.1; Gene id: NCLIV_068970
- Succinate dehydrogenase (ubiquinone) complex (Complex II)
- Dihydroorotate dehydrogenase; EC Number: 1.3.5.2; Gene id: NCLIV_012040
- Iron-sulfur centres of succinate dehydrogenase; EC Number: 1.3.99.1; Gene id: NCLIV_052230
- Succinate dehydrogenase (ubiquinone) complex (Complex II)
- NAD(P)H dehydrogenase; EC Number: 1.6.5.3; Gene id: NCLIV_003560
- NAD(P)H dehydrogenase; EC Number: 1.6.5.3; Gene id: NCLIV_041240
- Cox4; EC Number: 1.9.3.1; Gene id: NCLIV_003650; Mitochondrial Complex: Cytochrome c oxidase (Complex IV)
- Cox19; EC Number: 1.9.3.1; Gene id: NCLIV_008520; Mitochondrial Complex: Cytochrome c oxidase (Complex IV)
- Cox17; EC Number: 1.9.3.1; Gene id: NCLIV_016750; Mitochondrial Complex: Cytochrome c oxidase (Complex IV)
- Cox11; EC Number: 1.9.3.1; Gene id: NCLIV_022110; Mitochondrial Complex: Cytochrome c oxidase (Complex IV)
- Cox10; EC Number: 1.9.3.1; Gene id: NCLIV_044090; Mitochondrial Complex: Cytochrome c oxidase (Complex IV)
- Cox12; EC Number: 1.9.3.1; Gene id: NCLIV_044600; Mitochondrial Complex: Cytochrome c oxidase (Complex IV)
- Cox15; EC Number: 1.9.3.1; Gene id: NCLIV_045250; Mitochondrial Complex: Cytochrome c oxidase (Complex IV)
- Cox2; EC Number: 1.9.3.1; Gene id: NCLIV_046390; Mitochondrial Complex: Cytochrome c oxidase (Complex IV)
- Cox2; EC Number: 1.9.3.1; Gene id: NCLIV_054550; Mitochondrial Complex: Cytochrome c oxidase (Complex IV)
- Cox1; EC Number: 1.9.3.1; Gene id: Present in mitochondrial genome; Mitochondrial Complex: Cytochrome c oxidase (Complex IV)
- Cox3; EC Number: 1.9.3.1; Gene id: Present in mitochondrial genome; Mitochondrial Complex: Cytochrome c oxidase (Complex IV)
- ATP synthase subunit O; EC Number: 3.6.3.14; Gene id: NCLIV_015180; Mitochondrial Complex: ATP synthase (Complex V)
- ATP synthase alpha chain; EC Number: 3.6.3.14; Gene id: NCLIV_020840; Mitochondrial Complex: ATP synthase (Complex V)
- ATP synthase beta chain; EC Number: 3.6.3.14; Gene id: NCLIV_025670; Mitochondrial Complex: ATP synthase (Complex V)
- ATP synthase gamma chain; EC Number: 3.6.3.14; Gene id: NCLIV_031920; Mitochondrial Complex: ATP synthase (Complex V)
- ATP synthase delta subunit; EC Number: 3.6.3.14; Gene id: NCLIV_046830; Mitochondrial Complex: ATP synthase (Complex V)
- ATP synthase epsilon chain; EC Number: 3.6.3.14; Gene id: NCLIV_057710; Mitochondrial Complex: ATP synthase (Complex V)
- ATP synthase lipid-binding protein (Fo-c subunit); EC Number: 3.6.3.14; Gene id: NCLIV_065850; Mitochondrial Complex: ATP synthase (Complex V)
- ATP synthase subunit H; EC Number: 3.6.3.14; Gene id: NCLIV_066570; Mitochondrial Complex: ATP synthase (Complex V)
- ATP synthase Fo-a subunit; EC Number: 3.6.3.14; Gene id: Missing in annotation; Mitochondrial Complex: ATP synthase (Complex V)
- ATP synthase Fo-b subunit; EC Number: 3.6.3.14; Gene id: Missing in annotation; Mitochondrial Complex: ATP synthase (Complex V)
- Cytochrome c; EC Number: none; Gene id: NCLIV_030340
- Cytochrome c; EC Number: none; Gene id: NCLIV_060860
- Cytochrome c1; EC Number: none; Gene id: NCLIV_063330; Mitochondrial Complex: Cytochrome bc1 complex (Complex III)
- Cytochrome b; EC Number: none; Gene id: Present in mitochondrial genome; Mitochondrial Complex: Cytochrome bc1 complex (Complex III)

A continuous supply of energy in the form of ATP is essential to the maintenance of life. In most eukaryotes, it is achieved by oxygen-dependent energy production and mitochondrial electron transport chain plays central role in ATP production. In higher eukaryotes, electron transport chain comprises four integral membrane protein complexes namely, NADH:ubiquinone oxidoreductase (complex I), succinate:ubiquinone oxidoreductase (complex II), ubiquinol:cytochrome c oxidoreductase/ cytochrome bc1 complex (complex III) and cytochrome oxidase (complex IV). The electrons are transferred from NADH and succinate to oxygen through these series of enzymatic complexes of the inner mitochondrial membrane and oxygen is reduced to water. This releases energy and generates a proton gradient across mitochondrial membrane by pumping protons into intermembrane space. The energy of oxidation of hydrogen is used to phosphorylate ADP into ATP. This ATP generation is catalysed by ATP synthase complex (complex V).
The conventional NADH:ubiquinone oxidoreductase multiprotein complex is absent in the Neospora caninum genome as in the genomes of Plasmodium falciparum and Toxoplasma gondii. However, an alternative single gene NAD(P)H dehydrogenase enzyme homologous to the peripheral membrane NADH dehydrogenase in yeast, plants and fungi was identified in P. falciparum genome. These alternative NADH dehydrogenases of mitochondrial membrane are insensitive to rotenone, an inhibitor of complex I [1]. The presence of oxidation of exogenous NADH and its insensitivity to rotenone has been experimentally shown in P. falciparum and P. yoelii yoelii. This confirms the presence of alternative NADH dehydrogenase in these species [2, 3, 4]. The analysis of N. caninum genome has showed that there are two NAD(P)H dehydrogenases which are orthologous to the T. gondii alternative NAD(P)H dehydrogenase. The analysis of the genome of N. caninum shows the presence of only two subunits of succinate dehydrogenase (flavoprotein subunit and iron-sulphur protein subunits). The same was observed in T. gondii as well. The homologues of the membrane anchor subunits have not been identified in N. caninum and T. gondii genomes. The complex III of P. falciparum, T. gondii and N. caninum are similar to mammalian enzymes. For more biochemical information on this complex, refer to the T. gondii page.
The analysis of Neospora genome has led to identification of orthologs of all cytochrome oxidase proteins present in the T. gondii genome such as two subunits of Cox2, the accessory protein Cox4 and the assembly proteins Cox10, Cox11, Cox12, Cox15, Cox17 and Cox19. The genes for all the F1 subunits and the Fo-c subunit (proteolipid subunit) are present in N. caninum genome as in T. gondii and P. falciparum. The genes for Fo-a and Fo-b are not identified in these species. For more genomic/biochemical evidences on apicomplexan Cox and ATP synthase, refer to the T. gondii page.

Sources and fates of metabolites:
- substrate Malate, from Tricarboxylic acid (TCA) cycle
- product Oxaloacetate, used in Tricarboxylic acid (TCA) cycle
- substrate L-dihydroorotate, from Pyrimidine metabolism
- product Orotate, used in Pyrimidine metabolism
- substrate Succinate, from Tricarboxylic acid (TCA) cycle
- product Fumarate, used in Tricarboxylic acid (TCA) cycle
